# ATG12
Type: protein
Organism: Homo sapiens
Identifier: O94817
Protein name: Ubiquitin-like protein ATG12

Curated causal relations that act on it:
ATG10 (Ubiquitin-like-conjugating enzyme ATG10) up-regulates ATG12 by binding.
  Evidence (PMID 18704115; Homo sapiens): Analogous to ubiquitination, atg12 is conjugated to atg5 by atg7--an e1-like protein--and atg10--an e2-like protein.

ATG7 (Ubiquitin-like modifier-activating enzyme ATG7) up-regulates ATG12 by binding.
  Evidence (PMID 18704115; Homo sapiens): Analogous to ubiquitination, atg12 is conjugated to atg5 by atg7--an e1-like protein--and atg10--an e2-like protein.